WIP1 (SGD:S000113553)
GO-CAM causal activity model. Organism: Saccharomyces cerevisiae S288C.

Annotated activities:
- WIP1 has centromeric DNA binding [direct assay: PMID 22561346]
- WIP1 acts in chromosome segregation [genetic interaction: PMID 22561346]
Other statements:
- WIP1 (located in kinetochore) [direct assay: PMID 22561346]